Organism: Homo sapiens

Steps (the source gives no order):

Step 1: Binding of ATP to P2X receptors
P2X receptors are a family of cation-permeable ligand gated ion channels that open in response to the binding of extracellular adenosine triphosphate (ATP) (Gicquel et al. 2015). All members of the family are thought to be functionally trimeric.
Inputs: ATP [extracellular region] + P2RX receptors [plasma membrane]
Outputs: P2X purinoreceptors:ATP [plasma membrane]
Where:
  P2RX receptors = any of P2RX1, P2RX2, P2RX3, P2RX4, P2RX5, P2RX6, P2RX7
  P2X purinoreceptors:ATP = complex of ATP, P2RX receptors
PMID: 12907444, 10228183, 9606184
Leads on, in another pathway, to: P2X1-mediated entry of Ca++ from plasma

Step 2: PAFAH2 hydrolyses PAF to lyso-PAF and acetate
Platelet-activating factor acetylhydrolase 2 (PAFAH2) (Rice et al. 1998) is an intracellular phospholipase A2 enzyme that inactivates the potent phospholipid mediator platelet-activating factor (PAF) and other structurally similar bioactive lipids produced in response to oxidative stress. PAFAH2 hydrolyses PAF at the sn-2 position, producing lyso-PAF and acetate (CH3COO-). Following oxidative stress, cytoplasmic PAFAH2 (present in homodimeric form) trafficks to the membranes of both the endoplasmic reticulum and Golgi apparatus; membrane localisation is critical for substrate acquisition and effective oxidative stress protection (Thevenin et al. 2011, Monillas et al. 2015). The enzyme that performs the last step in PAF synthesis is located on the outer leaf of the ER membrane. PAFAH2 ER localisation would allow it to access newly synthesized PAF, potentially serving as a control mechanism for PAF levels.
Inputs: PAF [endoplasmic reticulum membrane] + H2O [cytosol]
Outputs: lyso-PAF [endoplasmic reticulum membrane] + CH3COO- [cytosol]
Enzyme or catalyst: PAFAH2 [endoplasmic reticulum membrane], 1-alkyl-2-acetylglycerophosphocholine esterase activity (EC 3.1.1.47)
Where:
  PAF = 2-O-acetyl-1-O-octadecyl-sn-glycero-3-phosphocholine
  lyso-PAF = 1-octadecylglycero-3-phosphocholine
  CH3COO- = acetic acid
PMID: 21882811, 9494101, 25707358

Participating genes (sub-pathways included) (88): 5852, APOB, ATP2A1, ATP2A2, ATP2A3, ATP2B1, ATP2B2, ATP2B3, ATP2B4, CALM1, FGR, GNAS, GNB1, GNB2, GNB3, GNB4, GNB5, GNG10, GNG11, GNG12, GNG13, GNG2, GNG3, GNG4, GNG5, GNG7, GNG8, GNGT1, GNGT2, GUCY1A1, GUCY1A2, GUCY1B1, GUCY1B2, IRAG1, ITPR1, ITPR2, ITPR3, KCNMA1, KCNMB1, KCNMB2, KCNMB3, KCNMB4, LRP8, MAPK14, NOS1, NOS2, NOS3, ORAI1, ORAI2, P2RX1, P2RX2, P2RX3, P2RX4, P2RX5, P2RX6, P2RX7, PAFAH2, PDE10A, PDE11A, PDE1A, PDE1B, PDE2A, PDE5A, PDE9A, PECAM1, PLA2G4A, PPP2CA, PPP2CB, PPP2R1A, PPP2R1B, PPP2R5A, PPP2R5B, PPP2R5C, PPP2R5D, PPP2R5E, PRKG1, PRKG2, PTGIR, PTPN11, PTPN6, SLC8A1, SLC8A2, SLC8A3, SRI, STIM1, TRPC3, TRPC6, TRPC7

Pathway: Platelet homeostasis
Reactome R-HSA-418346

Parent pathway: Hemostasis
Child pathways:
- Platelet calcium homeostasis
- Nitric oxide stimulates guanylate cyclase
- Prostacyclin signalling through prostacyclin receptor
- Platelet sensitization by LDL

Under normal conditions the vascular endothelium supports vasodilation, inhibits platelet adhesion and activation, suppresses coagulation, enhances fibrin cleavage and is anti-inflammatory in character. Under acute vascular trauma, vasoconstrictor mechanisms predominate and the endothelium becomes prothrombotic, procoagulatory and proinflammatory in nature. This is achieved by a reduction of endothelial dilating agents: adenosine, NO and prostacyclin; and by the direct action of ADP, serotonin and thromboxane on vascular smooth muscle cells to elicit their contraction (Becker et al. 2000).
Cyclooxygenase-2 (COX-2) and endothelial nitric oxide synthase (eNOS) are primarily expressed in endothelial cells. Both are important regulators of vascular function. Under normal conditions, laminar flow induces vascular endothelial COX-2 expression and synthesis of Prostacyclin (PGI2) which in turn stimulates endothelial Nitric Oxide Synthase (eNOS) activity. PGI2 and NO both oppose platelet activation and aggregation, as does the CD39 ecto-ADPase, which decreases platelet activation and recruitment by metabolizing platelet-released ADP.
PMID: 16297879, 10798271